A KEGG ortholog group

Functional classification:
* KEGG Orthology (KO) > Brite Hierarchies > Protein families: genetic information processing > Transcription factors
* Transcription factors > Prokaryotic type > Helix-turn-helix > Rrf2 family

Name of this ortholog: Rrf2 family transcriptional regulator, iron-responsive regulator
KEGG ortholog K13772
Symbol: rirA

Cross-references:
* COG: COG1959

References:
* Yeoman KH et al. Evidence that the Rhizobium regulatory protein RirA binds to cis-acting iron-responsive operators (IROs) at promoters of some Fe-regulated genes. Microbiology 150:4065-74 (2004) doi:10.1099/mic.0.27419-0
* Todd JD et al. RirA, an iron-responsive regulator in the symbiotic bacterium Rhizobium leguminosarum. Microbiology 148:4059-71 (2002) doi:10.1099/00221287-148-12-4059
* Todd JD et al. The Rhizobium leguminosarum regulator IrrA affects the transcription of a wide range of genes in response to Fe availability. Mol Genet Genomics 275:564-77 (2006) doi:10.1007/s00438-006-0115-y
